MED4 (SGD:S000005700)
Organism: Saccharomyces cerevisiae S288C
Type: Gene Ontology causal activity model

Annotated activities:
- MED4 has RNA polymerase II core promoter sequence-specific DNA binding; input HSP82; part of cellular response to heat [PMID 23447536]
- MED4 has RNA polymerase II core promoter sequence-specific DNA binding; input SSA4; part of cellular response to heat [PMID 23447536]
- MED4 has RNA polymerase II core promoter sequence-specific DNA binding; input HSP104; part of cellular response to heat [PMID 23447536]
- MED4 has RNA polymerase II core promoter sequence-specific DNA binding; input ZPR1; part of cellular response to heat [PMID 23447536]
- MED4 acts in transcription by RNA polymerase II [PMID 9420330]
Other statements:
- MED4 (part of core mediator complex) [PMID 9891034]